# GUCY1A2
Type: protein
Organism: Homo sapiens
Identifier: P33402
Protein name: Guanylate cyclase soluble subunit alpha-2

Targets:
1. GUCY1A2 is a component of GUCY1A2-B2 (complex). PMID 10977868
2. GUCY1A2 is a component of GUCY1A2-B3 (complex). PMID 10977868